# thiazole biosynthesis I (PWY-6892)

Organism: Pseudomonas aeruginosa PAO1
Source: PAMDB

## Proteins
1-deoxy-D-xylulose-5-phosphate synthase (dxs, PA4044); tRNA sulfurtransferase (thiI, PA5118); ferredoxin I (fdxA, PA3621)

## Metabolites
Hydrogen ion; ATP; AMP; NADPH; NADP+; Water; diphosphate; Carbon dioxide; Dehydroglycine; pyruvate; L-Alanine; L-Cysteine; p-Cresol; L-Methionine; D-glyceraldehyde 3-phosphate; L-Tyrosine; 1-deoxy-D-xylulose 5-phosphate; 5'-Deoxyadenosine; S-Adenosylmethionine; 2-((2R,5Z)-2-Carboxy-4-methylthiazol-5(2H)-ylidene)ethyl phosphate